MNXR103781: Arachidonate 5-Lipoxygenase

Reaction: leukotriene A4 + 2 H(+) + O2 + NADPH = 5,6-Ep-15S-HETE + NADP(+) + H2O
Mass and charge balanced.
Compounds:
- leukotriene A4 (MNXM1371766; chebi:57463), C20H29O3, charge -1, SMILES CCCCC/C=C\C/C=C\C=C\C=C\[C@@H]1O[C@H]1CCCC(=O)[O-]
- H(+) (MNXM1; mnx:PROTON), H, charge 1, SMILES [H+]
- O2 (MNXM735438; chebi:15379), O2, charge 0, SMILES O=O
- NADPH (MNXM738702; chebi:57783), C21H26N7O17P3, charge -4, SMILES NC(=O)C1=CN([C@@H]2O[C@H](COP(=O)([O-])OP(=O)([O-])OC[C@H]3O[C@@H](N4C=NC5=C4N=CN=C5N)[C@H](OP(=O)([O-])[O-])[C@@H]3O)[C@@H](O)[C@H]2O)C=CC1
- 5,6-Ep-15S-HETE (MNXM162458; chebi:64095), C20H30O4, charge 0, SMILES CCCCC[C@H](O)/C=C/C=C\C=C\C=C\[C@@H]1O[C@H]1CCCC(=O)O
- NADP(+) (MNXM5; chebi:58349), C21H25N7O17P3, charge -3, SMILES NC(=O)C1=CC=C[N+]([C@@H]2O[C@H](COP(=O)([O-])OP(=O)([O-])OC[C@H]3O[C@@H](N4C=NC5=C4N=CN=C5N)[C@H](OP(=O)([O-])[O-])[C@@H]3O)[C@@H](O)[C@H]2O)=C1
- H2O (WATER; mnx:WATER), H2O, charge 0, SMILES [H]O[H]

The same reaction in each source database:
- BiGG RE3041C (Arachidonate 5-Lipoxygenase): H2O H2O + Nicotinamide adenine dinucleotide phosphate + 5(S),6(S)-epoxy-15(S)-hydroxy-7E,9E,11Z,13E-eicosatetraenoic acid anion; 5(S),6(S)-epoxy-15(S)-HETE = H+ + Nicotinamide adenine dinucleotide phosphate - reduced + O2 O2 + Leukotriene A4 cytosol
- BiGG RE3041N (RE3041): H2O H2O + Nicotinamide adenine dinucleotide phosphate + 5(S),6(S)-epoxy-15(S)-hydroxy-7E,9E,11Z,13E-eicosatetraenoic acid anion; 5(S),6(S)-epoxy-15(S)-HETE = H+ + Nicotinamide adenine dinucleotide phosphate - reduced + O2 O2 + Leukotriene A4 cytosol
- VMH RE3041C: O2 + h + Nicotinamide adenine dinucleotide phosphate - reduced + leukotriene A4(1-) => Water + Nicotinamide adenine dinucleotide phosphate + 5(S),6(S)-epoxy-15(S)-hydroxy-7E,9E,11Z,13E-eicosatetraenoic acid anion
- VMH RE3041N: h + O2 + Nicotinamide adenine dinucleotide phosphate - reduced + leukotriene A4(1-) => Water + Nicotinamide adenine dinucleotide phosphate + 5(S),6(S)-epoxy-15(S)-hydroxy-7E,9E,11Z,13E-eicosatetraenoic acid anion
